# Sultopride
KEGG compound C11708

[Properties]
Formula: C17H26N2O4S
Exact mass: 354.1613
Mol weight: 354.47

[Comment]
Same as: D08549

[Cross-references]
CAS: 53583-79-2
PubChem: 13873
ChEBI: 9356
NIKKAJI: J10.063C
